Organism: Bos taurus
Type: enzyme
General function: Involved in protein binding
Specific function: Plays a role as a marker and a regulator of neuronal differentiation; Up-regulated by a variety of neurogenic signals, such as retinoic acid, epidermal growth factor/EGF and NGFB/nerve growth factor. Induces apoptosis, growth arrest and the expression of cyclin-dependent kinase inhibitor CDKN1B. Plays a role as a tumor repressor and inhibits cell growth and tumorigenicity of medulloblastoma (MDB). Acts as probable substrate-specific adapter for a BCR (BTB-CUL3-RBX1) E3 ubiquitin-protein ligase complex towards HDAC1. Functions as antagonist of the Hedgehog pathway on cell proliferation and differentiation by affecting the nuclear transfer of transcription factor GLI1, thus maintaining cerebellar granule cells in undifferentiated state, this effect probably occurs via HDAC1 down-regulation, keeping GLI1 acetylated and inactive (By similarity).

## Pathways
Protein modification; Protein ubiquitination

## Associated metabolites
Potassium

Protein: BTB/POZ domain-containing protein KCTD11 (gene KCTD11, UniProt Q58DF7, BMDBP02635)